Curated chemical-gene interactions, Comparative Toxicogenomics Database
Organism: Mus musculus

Effects on cell and tissue processes:
- [lipopolysaccharide, Escherichia coli O111 B4 affects steroid metabolic process] which results in increased abundance of the compound analog, in Colon (PMID 38729284)

Compound: cimicifugoside (MeSH C031436)
